Pathway: alpha-ribazole biosynthesis
Organism: Salmonella paratyphi B (strain ATCC BAA-1250 / SPB7)

Class: Nucleoside biosynthesis

Sub-pathway: alpha-ribazole from 5,6-dimethylbenzimidazole
Step 1 of 2: Nicotinate-nucleotide--dimethylbenzimidazole phosphoribosyltransferase, gene cobT (SPAB_01089), UniProt A9MTA4, EC 2.4.2.21
  5,6-dimethylbenzimidazole + nicotinate beta-D-ribonucleotide = alpha-ribazole 5'-phosphate + nicotinate + H(+) [RHEA:11196]
  Function: Catalyzes the synthesis of alpha-ribazole-5'-phosphate from nicotinate mononucleotide (NAMN) and 5,6-dimethylbenzimidazole (DMB).
  Evidence for the pathway: by sequence model
